Reaction: (R)-glycerate + ATP = H(+) + ADP + (2R)-3-phosphoglycerate
Mass and charge balanced.
Compounds:
- (R)-glycerate (MNXM1136254; chebi:16659), C3H5O4, charge -1, SMILES O=C([O-])[C@H](O)CO
- ATP (MNXM3; chebi:30616), C10H12N5O13P3, charge -4, SMILES NC1=NC=NC2=C1N=CN2[C@@H]1O[C@H](COP(=O)([O-])OP(=O)([O-])OP(=O)([O-])[O-])[C@@H](O)[C@H]1O
- H(+) (MNXM1; mnx:PROTON), H, charge 1, SMILES [H+]
- ADP (MNXM40333; chebi:456216), C10H12N5O10P2, charge -3, SMILES NC1=NC=NC2=C1N=CN2[C@@H]1O[C@H](COP(=O)([O-])OP(=O)([O-])[O-])[C@@H](O)[C@H]1O
- (2R)-3-phosphoglycerate (MNXM727604; chebi:58272), C3H4O7P, charge -3, SMILES O=C([O-])[C@H](O)COP(=O)([O-])[O-]

The same reaction in each source database:
- BiGG: 3-Phospho-D-glycerate + ADP C10H12N5O10P2 + H+ = ATP C10H12N5O13P3 + (R)-Glycerate
- BiGG: 3-Phospho-D-glycerate + ADP C10H12N5O10P2 = ATP C10H12N5O13P3 + (R)-Glycerate
- BiGG: ADP C10H12N5O10P2 + H+ + 3-Phospho-D-glycerate = ATP C10H12N5O13P3 + (R)-Glycerate
- KEGG: ATP + D-Glycerate <=> ADP + 3-Phospho-D-glycerate
- MetaCyc: D-glycerate + ATP => H+ + 3-phospho-D-glycerate + ADP
- Rhea: (R)-glycerate + ATP = (2R)-3-phosphoglycerate + ADP + H(+)
- SABIO-RK: ATP + D-Glycerate = ADP + 3-Phospho-D-glycerate
- ModelSEED: ATP + Glycerate = ADP + H+ + 3-Phosphoglycerate
- VMH: ATP + D-glycerate => h + ADP + 3-Phospho-D-glycerate

Names: Glycerate kinase; ATP:(R)-glycerate 3-phosphotransferase; ATP:(R)-glycerate 3-phosphotransferase Glycine, serine and threonine metabolism; ATP:D-glycerate 2-phosphotransferase; D-glycerate 3-kinase; D-glycerate kinase; D-glyceric acid kinase; GK; R01514; glycerate kinase; glycerate kinase (phosphorylating); glycerate-3-kinase; GLY3KIN-RXN.d; GLY3KIN-RXN.n; glycerate 3-kinase
EC numbers: 2.7.1.31 (glycerate 3-kinase)
Source identifiers: BiGG GLYCK, BiGG GLYCK_1, BiGG GLYPT, BiGG r0340, KEGG R01514, MetaCyc GLY3KIN-RXN, Rhea 23516, SABIO-RK 428, ModelSEED rxn01102, ModelSEED rxn27895, ModelSEED rxn38124, VMH r0339, VMH r0340
MetaNetX MNXR100328
